Organism: Homo sapiens

Receptors in cell-cell communication lists:
1. ITGA1+ITGB1: listed by CellPhoneDB (via LIANA), ICELLNET (via LIANA), LIANA consensus
2. ITGA10+ITGB1: listed by CellPhoneDB (via LIANA), ICELLNET (via LIANA), LIANA consensus
3. ITGA11+ITGB1: listed by CellPhoneDB (via LIANA), ICELLNET (via LIANA), LIANA consensus
4. ITGA2+ITGB1: listed by CellPhoneDB (via LIANA), ICELLNET (via LIANA), LIANA consensus
5. ITGB1+ITGA1: listed by CellPhoneDB v5, ICELLNET v2; Adhesion by Collagen/Integrin; adhesion-adhesion; ECM interaction: COL; PMID 15147720, 26857815, 16988024, 21421911
6. ITGB1+ITGA10: listed by CellPhoneDB v5, ICELLNET v2; Adhesion by Collagen/Integrin; adhesion-adhesion; ECM interaction: COL; PMID 15147720, 26857815, 16988024, 21421911
7. ITGB1+ITGA11: listed by CellPhoneDB v5, ICELLNET v2; Adhesion by Collagen/Integrin; adhesion-adhesion; ECM interaction: COL; PMID 15147720, 26857815, 16988024, 21421911
8. ITGB1+ITGA2: listed by CellPhoneDB v5, ICELLNET v2; Adhesion by Collagen/Integrin; adhesion-adhesion; ECM interaction: COL; PMID 15147720, 26857815, 16988024, 21421911
9. ITGA1 (Integrin alpha-1): listed by NicheNet v2
10. ITGA10 (Integrin alpha-10): listed by NicheNet v2
11. ITGA11 (Integrin alpha-11): listed by NicheNet v2
12. ITGA2 (Integrin alpha-2): listed by NicheNet v2
13. ITGB1 (Integrin beta-1): listed by NicheNet v2

Ligand: COL28A1
Protein name: Collagen alpha-1(XXVIII) chain